pyrazole
Rattus norvegicus, Comparative Toxicogenomics Database, MeSH C031280

Pyrazole results in decreased activity of protein:
- Adh1c, Adh4 (PMID 15551062)

Pyrazole results in increased expression of mRNA:
- Cyp2a3 (PMID 12845369)

Pyrazole results in increased activity of protein:
- Cyp2e1 (PMID 3782137)

Pyrazole results in increased expression of protein:
- Cyp2e1 (PMID 3113478)

Interactions in context:
- [Ethanol co-treated with pyrazole co-treated with Carbon Tetrachloride] results in increased expression of BAD mRNA (PMID 16610055)
- [Ethanol co-treated with pyrazole co-treated with Carbon Tetrachloride] results in increased expression of BAK1 mRNA (PMID 16610055)
- [Ethanol co-treated with pyrazole co-treated with Carbon Tetrachloride] results in increased expression of BIK mRNA (PMID 16610055)
- pyrazole results in increased expression of and results in increased activity of CYP2J4 protein (PMID 10497137)
- pyrazole results in increased stability of and results in increased expression of CYP2J4 mRNA (PMID 10497137)
- [Ethanol co-treated with pyrazole co-treated with Carbon Tetrachloride] results in increased expression of TNFSF9 mRNA (PMID 16610055)
- [Ethanol co-treated with pyrazole co-treated with Carbon Tetrachloride] results in decreased expression of TRAF2 mRNA (PMID 16610055)
- [Ethanol co-treated with pyrazole co-treated with Carbon Tetrachloride] results in increased expression of TRAIP mRNA (PMID 16610055)

Effects on cell and tissue processes:
- pyrazole inhibits the reaction [Ethanol results in increased protein modification process], in Liver, Cell Line, Tumor (PMID 28119953)
